methyl cellosolve
Xenopus laevis, Comparative Toxicogenomics Database, MeSH C005219

Methyl cellosolve binds to protein:
- AR, PGR (PMID 29205417)

Effects on cell and tissue processes:
- methyl cellosolve inhibits the reaction [Androstenedione results in increased oocyte maturation], in Oocytes (PMID 29205417)
- methyl cellosolve inhibits the reaction [Progesterone results in increased oocyte maturation], in Oocytes (PMID 29205417)
